Organism: Escherichia coli K-12 MG1655
Source: ECMDB

Pathway: sulfur metabolism (butanesulfonate/propanal) (PW001013)